Pathway: riboflavin biosynthesis
Organism: Saccharolobus islandicus (strain M.16.4 / Kamchatka #3) (Sulfolobus islandicus)

Class: Cofactor biosynthesis

Sub-pathway: riboflavin from 2-hydroxy-3-oxobutyl phosphate and 5-amino-6-(D-ribitylamino)uracil
Step 1 of 2: 6,7-dimethyl-8-ribityllumazine synthase, gene ribH (M164_1750), UniProt C4KIE0, EC 2.5.1.78
  (2S)-2-hydroxy-3-oxobutyl phosphate + 5-amino-6-(D-ribitylamino)uracil = 6,7-dimethyl-8-(1-D-ribityl)lumazine + phosphate + 2 H2O + H(+) [RHEA:26152]
  Evidence for the pathway: by sequence model
